Synechococcus elongatus PCC 7942: enzymatic reactions outside pathways, EC 2.1

Source: SynelCyc

Reactions:
- S-adenosyl-L-methionine + a guanine9 in tRNA => an N1-methylguanine9 in tRNA + S-adenosyl-L-homocysteine + H+ (EC 2.1.1.221; RXN-12459)
   enzyme: tRNA (guanine-N1)-methyltransferase, encoded by trmD (SYNPCC7942_2235); located in cytosol
- S-adenosyl-L-methionine + cobalt-precorrin-7 => cobalt-precorrin-8 + S-adenosyl-L-homocysteine (EC 2.1.1.289; RXN-8767)
   enzyme: precorrin decarboxylase, encoded by cobL1 (SYNPCC7942_0706)
- an N10-formyltetrahydrofolate + an L-methionyl-[initiator tRNAMet] <=> a tetrahydrofolate + an N-formyl-L-methionyl-[initiator tRNAmet] (EC 2.1.2.9; METHIONYL-TRNA-FORMYLTRANSFERASE-RXN)
   enzyme: methionyl-tRNA formyltransferase, encoded by fmt (SYNPCC7942_2110)
- S-adenosyl-L-methionine + a 5-(aminomethyl)-2-thiouridine34 in tRNA => S-adenosyl-L-homocysteine + a 5-[(methylamino)methyl]-2-thiouridine34 in tRNA + H+ (EC 2.1.1.61; RXN0-5144)
   enzyme: tRNA (5-methylaminomethyl-2-thiouridylate)-methyltransferase, encoded by mnmA (SYNPCC7942_1509); located in cytosol
- 5,10-methylene-tetrahydromethanopterin + 3-methyl-2-oxobutanoate + H2O <=> 2-dehydropantoate + tetrahydromethanopterin (EC 2.1.2.11; RXN-15635)
   enzyme: 3-methyl-2-oxobutanoate hydroxymethyltransferase, encoded by panB (SYNPCC7942_2381); located in cytosol
- S-adenosyl-L-methionine + a uracil1939 in 23S rRNA => a 5-methyluracil1939 in 23S rRNA + S-adenosyl-L-homocysteine + H+ (EC 2.1.1.190; RXN-11601)
   enzyme: 23S rRNA (Uracil-5-)-methyltransferase, encoded by rumA (SYNPCC7942_0241)
- S-adenosyl-L-methionine + trans-caffeoyl-CoA => H+ + feruloyl-CoA + S-adenosyl-L-homocysteine (EC 2.1.1.104; CAFFEOYL-COA-O-METHYLTRANSFERASE-RXN)
   enzyme: Caffeoyl-CoA O-methyltransferase, encoded by camT (SYNPCC7942_2505)
- S-adenosyl-L-methionine + an adenine in DNA => S-adenosyl-L-homocysteine + DNA-6-Methyl-Amino-Purines + H+ (EC 2.1.1.72; 2.1.1.72-RXN)
   enzyme: DNA adenine methylase, encoded by dam (SYNPCC7942_1790)
- S-adenosyl-L-methionine + a cytosine in DNA => a 5-methylcytosine in DNA + S-adenosyl-L-homocysteine + H+ (EC 2.1.1.37; DNA-CYTOSINE-5--METHYLTRANSFERASE-RXN)
   enzyme: DNA-cytosine methyltransferase, encoded by SYNPCC7942_2460
- S-adenosyl-L-methionine + cobalt-precorrin-4 => S-adenosyl-L-homocysteine + cobalt-precorrin-5A + H+ (EC 2.1.1.271; RXN-8762)
   enzyme: precorrin-4 C11-methyltransferase, encoded by cobM (SYNPCC7942_1229)
- 2 S-adenosyl-L-methionine + precorrin-6B => precorrin-8x + 2 S-adenosyl-L-homocysteine + CO2 + H+ (EC 2.1.1.132; 2.1.1.132-RXN)
   enzyme: precorrin-6B C5,15-methyltransferase (decarboxylating), encoded by cobL2 (SYNPCC7942_1850)
   enzyme: precorrin decarboxylase, encoded by cobL1 (SYNPCC7942_0706)
- a tetrahydrofolate + a [methyl-Co(III) corrinoid Fe-S protein] <=> a 5-methyltetrahydrofolate + a [Co(I) corrinoid Fe-S protein] + H+ (EC 2.1.1.258; METHCOCLTH-RXN)
   enzyme: methyltetrahydrofolate:corrinoid/iron-sulfur protein methyltransferase, encoded by metH (SYNPCC7942_1372); evidence: computational, PMID 15189570
- S-adenosyl-L-methionine + 2-methyl-6-phytyl-1,4-benzoquinol => H+ + 2,3-dimethyl-6-phytyl-1,4-benzoquinol + S-adenosyl-L-homocysteine (EC 2.1.1.295; RXN-2542)
   enzyme: 2-methyl-6-phytyl-1,4-benzoquinone methyltransferase, encoded by SYNPCC7942_0596
- L-canaline + carbamoyl phosphate <=> O-ureidohomoserine + phosphate (EC 2.1.3; RXN-9)
   enzyme: ornithine carbamoyltransferase, encoded by argF (SYNPCC7942_2514); located in cytosol
- S-adenosyl-L-methionine + a guanine37 in tRNA => an N1-methylguanine37 in tRNA + S-adenosyl-L-homocysteine + H+ (EC 2.1.1.228; RXN-12458)
   enzyme: tRNA (guanine-N1)-methyltransferase, encoded by trmD (SYNPCC7942_2235); located in cytosol
- S-adenosyl-L-methionine + cobalt-precorrin-5B => cobalt-precorrin-6A + S-adenosyl-L-homocysteine (EC 2.1.1.195; RXN-8764)
   enzyme: cobalt-precorrin-6A synthase, encoded by cbiD (SYNPCC7942_0190); evidence: computational
- S-adenosyl-L-methionine + cobalt-precorrin-2 => S-adenosyl-L-homocysteine + cobalt-precorrin-3 (EC 2.1.1.151; RXN-8760)
   enzyme: cobalt-precorrin-2 (C20)-methyltransferase, encoded by cobI (SYNPCC7942_1853); evidence: computational
- L-ornithine + carbamoyl phosphate <=> H+ + L-citrulline + phosphate (EC 2.1.3.3; RXN-13482)
   enzyme: ornithine carbamoyltransferase, encoded by argF (SYNPCC7942_2514); located in cytosol
- S-adenosyl-L-methionine + a guanine527 in 16S rRNA => S-adenosyl-L-homocysteine + an N7-methylguanine527 in 16S rRNA (EC 2.1.1.170; RXN-11578)
   enzyme: Ribosomal RNA small subunit methyltransferase G, encoded by rsmG (SYNPCC7942_0267); located in cytosol
- S-adenosyl-L-methionine + zymosterol => H+ + S-adenosyl-L-homocysteine + fecosterol (EC 2.1.1.41; RXN3O-178)
   enzyme: delta(24)-sterol C-methyltransferase, encoded by SYNPCC7942_0596
